MNXR198963: Formate Dehydrogenase (menaquinone-8: 2 protons)

Reaction: 2 PMF (MNXM01) [side 1] + menaquinol-8 (MNXM1368770) [side 2] + CO2 (MNXM13) [side 2] = 2 PMF (MNXM01) [side 2] + menaquinone-8 (MNXM1370054) [side 2] + H(+) (MNXM1) [side 2] + formate (MNXM39) [side 2]
Mass and charge balanced. Transport between compartments.
Compounds:
- PMF (MNXM01; mnx:PMF), H, charge 1, SMILES [H+]
- menaquinol-8 (MNXM1368770; chebi:61684), C51H74O2, charge 0, SMILES CC(C)=CCC/C(C)=C/CC/C(C)=C/CC/C(C)=C/CC/C(C)=C/CC/C(C)=C/CC/C(C)=C/CC/C(C)=C/CC1=C(C)C(O)=C2C=CC=CC2=C1O
- CO2 (MNXM13; chebi:16526), CO2, charge 0, SMILES O=C=O
- menaquinone-8 (MNXM1370054; chebi:44027), C51H72O2, charge 0, SMILES CC(C)=CCC/C(C)=C/CC/C(C)=C/CC/C(C)=C/CC/C(C)=C/CC/C(C)=C/CC/C(C)=C/CC/C(C)=C/CC1=C(C)C(=O)C2=C(C=CC=C2)C1=O
- H(+) (MNXM1; mnx:PROTON), H, charge 1, SMILES [H+]
- formate (MNXM39; chebi:15740), CHO2, charge -1, SMILES [H]C(=O)[O-]
EC numbers: 1.2.2.1 (formate dehydrogenase (cytochrome))

The same reaction in each source database:
- ModelSEED rxn10115 (Formate Dehydrogenase (menaquinone-8: 2 protons); FDH3): Formate [inside] + 3 H+ [inside] + Menaquinone 8 [inside] = CO2 [inside] + 2 H+ [outside] + Menaquinol 8 [inside]
